Pathway figure: Diagrammatic representation of the effect of Ang II and arachidonic acid in the control of blood pressure in relation to HO-1
Paper: Gene Targeting and Heme Oxygenase-1 Expression in Prevention of Hypertension Induced by Angiotensin II. Nader G. Abraham. Hypertension. 2008 Oct;52(4):618-620. PMC2745553, Figure
Text mining of the figure suggests these Homo sapiens genes: HMOX2, HMOX1, NOS3

Caption: Diagrammatic representation of the effect of Ang II and arachidonic acid in the control of blood pressure in relation to HO-1. The increase of HO-1 increases Ferritin synthesis and anti-inflammatory properties, as a result of sequestering iron. CO and bilirubin will increase pAKT and BCL-2, which are antiapoptotic signaling molecules. CO also has antiinflammatory properties. Bilirubin and CO prevent endothelial damage and sloughing in conditions such as hypertension via an increase in extracellular superoxide dismutase and attenuate oxidation of low-density protein in renal interlobar arteries and various renal vessels. Increase of HO-1 in the vascular system will attenuate the generation of various constrictor molecules, such as prostaglandin (PG) E2 (COX-2), 20-HETE, and CYP450. HO-1 induction decreases the levels of inducible proteins, including inducible NO synthase (iNOS), COX-2, and CYP4A type (prohyperten-sive), but not the expoxygenase pathway and the generation of epoxyeicosatrienoic acids (EETs), (antihypertensive) and subsequently decreases the vasoconstriction effect of Ang II. Finally, at the vascular level, HO-1 targeting to the endothelium may prevent endothelial cell death and restore vascular integrity.
